Caffeine metabolism (KEGG pathway; reactions matched in BKMS-react)

1. S-adenosyl-L-methionine + xanthosine = S-adenosyl-L-homocysteine + 7-methylxanthosine
   enzyme: 7-methylxanthosine synthase (EC 2.1.1.158)
   note: natural substrates
   ids: KEGG R07917; MetaCyc RXN-7596; SABIO-RK 15254; BRENDA BR48812
2. S-adenosyl-L-methionine + 7-methylxanthine = S-adenosyl-L-homocysteine + 3,7-dimethylxanthine + H+
   enzyme: theobromine synthase (EC 2.1.1.159); caffeine synthase (EC 2.1.1.160)
   note: natural substrates
   ids: KEGG R07919; MetaCyc RXN-7598; SABIO-RK 14237; BRENDA BR48813
3. S-adenosyl-L-methionine + 3,7-dimethylxanthine = S-adenosyl-L-homocysteine + 1,3,7-trimethylxanthine
   enzyme: caffeine synthase (EC 2.1.1.160)
   note: natural substrates
   ids: KEGG R07920; MetaCyc RXN-7599; SABIO-RK 14238; BRENDA BR48814
4. S-adenosyl-L-methionine + 1,7-dimethylxanthine = S-adenosyl-L-homocysteine + 1,3,7-trimethylxanthine
   enzyme: theobromine synthase (EC 2.1.1.159); caffeine synthase (EC 2.1.1.160)
   note: natural substrates
   ids: KEGG R07921; MetaCyc RXN-7601; SABIO-RK 14236; BRENDA BR48815
5. S-Adenosyl-L-methionine + 7-Methylxanthine <=> S-Adenosyl-L-homocysteine + 1,7-Dimethylxanthine
   enzyme: no enzyme assigned
   note: enzyme not yet characterized; natural substrates
   ids: KEGG R07922; MetaCyc RXN-7600
6. caffeine + ubiquinone + H2O = 1,3,7-trimethylurate + ubiquinol
   enzyme: caffeine dehydrogenase (EC 1.17.5.2)
   note: natural substrates
   ids: KEGG R07980; MetaCyc RXN-11523; BRENDA BR49384
7. caffeine + O2 + NADPH + H+ = theobromine + NADP+ + H2O + formaldehyde
   enzyme: 7-methylxanthine demethylase (EC 1.14.13.128); methylxanthine N1-demethylase (EC 1.14.13.178)
   note: natural substrates
   ids: KEGG R07956; MetaCyc RXN-11513; BRENDA BR50577
8. caffeine + O2 + NADH + H+ = theobromine + NAD+ + H2O + formaldehyde
   enzyme: 7-methylxanthine demethylase (EC 1.14.13.128); methylxanthine N1-demethylase (EC 1.14.13.178)
   note: natural substrates
   ids: KEGG R07955; MetaCyc RXN-11513_WOP; BRENDA BR50577_WOP
9. caffeine + O2 + NADH + H+ = 1,7-dimethylxanthine + NAD+ + H2O + formaldehyde
   enzyme: 7-methylxanthine demethylase (EC 1.14.13.128); methylxanthine N3-demethylase (EC 1.14.13.179)
   note: natural substrates
   ids: KEGG R07954; MetaCyc RXN-13106_WOP; BRENDA BS411830
10. Caffeine + NADH + H+ + Oxygen <=> Theophylline + NAD+ + Formaldehyde + H2O
   enzyme:  (EC 1.14.13);  (EC 1.13.12)
   note: caffeine demethylase; natural substrates
   ids: KEGG R07971; MetaCyc RXN-22517_WOP
11. paraxanthine + O2 + NADPH + H+ = 7-methylxanthine + NADP+ + H2O + formaldehyde
   enzyme: 7-methylxanthine demethylase (EC 1.14.13.128); methylxanthine N1-demethylase (EC 1.14.13.178)
   note: natural substrates
   ids: KEGG R07958; MetaCyc RXN-11517; BRENDA BR50579
12. paraxanthine + O2 + NADH + H+ = 7-methylxanthine + NAD+ + H2O + formaldehyde
   enzyme: 7-methylxanthine demethylase (EC 1.14.13.128); methylxanthine N1-demethylase (EC 1.14.13.178)
   note: natural substrates
   ids: KEGG R07957; MetaCyc RXN-11517_WOP; BRENDA BR50579_WOP
13. Theobromine + NADPH + H+ + Oxygen <=> 3-Methylxanthine + NADP+ + Formaldehyde + H2O
   enzyme: 7-methylxanthine demethylase (EC 1.14.13.128);  (EC 1.13.12)
   note: theobromine demethylase; natural substrates
   ids: KEGG R07964; BRENDA BS418269
14. Theobromine + H2O + Oxygen <=> 3,7-Dimethyluric acid + Hydrogen peroxide
   enzyme: no enzyme assigned; xanthine oxidase (EC 1.17.3.2) [Homo sapiens XDH; Mus musculus Xdh]
   note: natural substrates
   ids: KEGG R07978; MetaCyc RXN-11519
15. Theophylline + NADPH + H+ + Oxygen <=> 1-Methylxanthine + NADP+ + Formaldehyde + H2O
   enzyme: methylxanthine N3-demethylase (EC 1.14.13.179)
   note: natural substrates
   ids: KEGG R07976; MetaCyc RXN-13110
16. 1-Methylxanthine + NADPH + H+ + Oxygen <=> Xanthine + NADP+ + Formaldehyde + H2O
   enzyme: methylxanthine N1-demethylase (EC 1.14.13.178)
   note: natural substrates
   ids: KEGG R07970; MetaCyc RXN-13111
17. 1,7-Dimethylxanthine + NADH + H+ + Oxygen <=> 1-Methylxanthine + NAD+ + Formaldehyde + H2O
   enzyme:  (EC 1.13.12)
   note: paraxanthine demethylase; natural substrates
   ids: KEGG R07959
18. 1,7-Dimethylxanthine + NADPH + H+ + Oxygen <=> 1-Methylxanthine + NADP+ + Formaldehyde + H2O
   enzyme:  (EC 1.13.12)
   note: paraxanthine demethylase; natural substrates
   ids: KEGG R07960
19. 1,3,7-Trimethyluric acid + Oxygen + 2 H2O <=> 3,6,8-Trimethylallantoin + CO2 + Hydrogen peroxide
   enzyme: factor-independent urate hydroxylase (EC 1.7.3.3) [Mus musculus Uox; Arabidopsis thaliana At2g26230; Bacillus subtilis subsp. subtilis str. 168 pucL]
   note: urate oxidase; natural substrates
   ids: KEGG R07981
20. 7-methylxanthosine + H2O = 7-methylxanthine + D-ribose
   enzyme: N-methyl nucleosidase (EC 3.2.2.25)
   note: natural substrates
   ids: KEGG R07918; MetaCyc RXN-7597; BRENDA BR48807
21. 1,3,7-trimethylxanthine + O2 + NADPH + H+ = 1,3-dimethylxanthine + formaldehyde + NADP+ + H2O
   enzyme:  (EC 1.13.12);  (EC 1.14.13); 7-methylxanthine demethylase (EC 1.14.13.128)
   note: caffeine demethylase; natural substrates
   ids: KEGG R07972; MetaCyc RXN-22517; BRENDA BS417831
22. 1,3,7-trimethylxanthine + O2 + NADPH + H+ = 1,7-dimethylxanthine + formaldehyde + NADP+ + H2O
   enzyme: 7-methylxanthine demethylase (EC 1.14.13.128); methylxanthine N3-demethylase (EC 1.14.13.179); unspecific monooxygenase (EC 1.14.14.1) [Homo sapiens CYP1A1, CYP1A2, CYP1B1, CYP26C1, CYP2A7, CYP2A13, CYP2C8, CYP2C9, CYP2C18, CYP2C19, CYP2D7, CYP2E1; Mus musculus Cyp1a1, Cyp1a2, Cyp1b1, Cyp2c37, Cyp2c38, Cyp2c39, Cyp2c54, Cyp2c55, Cyp26c1, Cyp2a4, Cyp2a5, Cyp2a12; Arabidopsis thaliana CYP86A2, CYP86A4, CYP86A7, CYP86A8; Bacillus subtilis subsp. subtilis str. 168 cypB, cypD]
   note: CYP1A2; natural substrates
   ids: KEGG R07939; MetaCyc RXN-13106; BRENDA BS417832
23. 1,7-dimethylxanthine + H2O + O2 = 1,7-dimethylurate + H2o2
   enzyme: no enzyme assigned; xanthine oxidase (EC 1.17.3.2) [Homo sapiens XDH; Mus musculus Xdh]
   note: natural substrates
   ids: KEGG R07977; MetaCyc RXN-11520; BRENDA BS375516
24. 1,7-Dimethylxanthine <=> 5-Acetylamino-6-formylamino-3-methyluracil
   enzyme: arylamine N-acetyltransferase (EC 2.3.1.5) [Homo sapiens NAT1, NAT2; Mus musculus Nat1, Nat2, Nat3; Escherichia coli K-12 nhoA]
   note: N-acetyltransferase 2; natural substrates
   ids: KEGG R07940
25. 1,7-Dimethylxanthine <=> 1-Methylxanthine
   enzyme: unspecific monooxygenase (EC 1.14.14.1) [Homo sapiens CYP1A1, CYP1A2, CYP1B1, CYP26C1, CYP2A7, CYP2A13, CYP2C8, CYP2C9, CYP2C18, CYP2C19, CYP2D7, CYP2E1; Mus musculus Cyp1a1, Cyp1a2, Cyp1b1, Cyp2c37, Cyp2c38, Cyp2c39, Cyp2c54, Cyp2c55, Cyp26c1, Cyp2a4, Cyp2a5, Cyp2a12; Arabidopsis thaliana CYP86A2, CYP86A4, CYP86A7, CYP86A8; Bacillus subtilis subsp. subtilis str. 168 cypB, cypD]
   note: CYP1A2; natural substrates
   ids: KEGG R07943
26. 1,7-Dimethylxanthine <=> 1,7-Dimethyluric acid
   enzyme:  (EC 1.14.14); unspecific monooxygenase (EC 1.14.14.1) [Homo sapiens CYP1A1, CYP1A2, CYP1B1, CYP26C1, CYP2A7, CYP2A13, CYP2C8, CYP2C9, CYP2C18, CYP2C19, CYP2D7, CYP2E1; Mus musculus Cyp1a1, Cyp1a2, Cyp1b1, Cyp2c37, Cyp2c38, Cyp2c39, Cyp2c54, Cyp2c55, Cyp26c1, Cyp2a4, Cyp2a5, Cyp2a12; Arabidopsis thaliana CYP86A2, CYP86A4, CYP86A7, CYP86A8; Bacillus subtilis subsp. subtilis str. 168 cypB, cypD]
   note: CYP2A6, CYP1A2; natural substrates
   ids: KEGG R07945
27. theobromine + O2 + NADPH + H+ = 7-methylxanthine + NADP+ + H2O + formaldehyde
   enzyme: methylxanthine N3-demethylase (EC 1.14.13.179)
   note: natural substrates
   ids: KEGG R07962; MetaCyc RXN-11516; BRENDA BR50580
28. theobromine + O2 + NADH + H+ = 7-methylxanthine + NAD+ + H2O + formaldehyde
   enzyme: 7-methylxanthine demethylase (EC 1.14.13.128); methylxanthine N3-demethylase (EC 1.14.13.179)
   note: natural substrates
   ids: KEGG R07961; MetaCyc RXN-11516_WOP; BRENDA BR50580_WOP
29. theobromine + O2 + NADH + H+ = 3-methylxanthine + NAD+ + H2O + formaldehyde
   enzyme:  (EC 1.13.12); 7-methylxanthine demethylase (EC 1.14.13.128)
   note: theobromine demethylase; natural substrates
   ids: KEGG R07963; BRENDA BS412968
30. theophylline + O2 + NADPH + H+ = 3-methylxanthine + NADP+ + H2O + formaldehyde
   enzyme: methylxanthine N1-demethylase (EC 1.14.13.178)
   note: natural substrates
   ids: KEGG R07974; MetaCyc RXN-13108; BRENDA BR50578
31. theophylline + O2 + NADH + H+ = 3-methylxanthine + NAD+ + H2O + formaldehyde
   enzyme: 7-methylxanthine demethylase (EC 1.14.13.128); methylxanthine N1-demethylase (EC 1.14.13.178)
   note: natural substrates
   ids: KEGG R07973; MetaCyc RXN-13108_WOP; BRENDA BR50578_WOP
32. theophylline + O2 + NADH + H+ = 1-methylxanthine + NAD+ + H2O + formaldehyde
   enzyme: 7-methylxanthine demethylase (EC 1.14.13.128); methylxanthine N3-demethylase (EC 1.14.13.179)
   note: natural substrates
   ids: KEGG R07975; MetaCyc RXN-13110_WOP; BRENDA BS412972
33. 7-methylxanthine + O2 + NADPH + H+ = xanthine + NADP+ + H2O + formaldehyde
   enzyme: 7-methylxanthine demethylase (EC 1.14.13.128)
   note: natural substrates
   ids: KEGG R07966; MetaCyc RXN-11518; BRENDA BR49432
34. 7-methylxanthine + O2 + NADH + H+ = xanthine + NAD+ + H2O + formaldehyde
   enzyme: 7-methylxanthine demethylase (EC 1.14.13.128)
   note: natural substrates
   ids: KEGG R07965; MetaCyc RXN-11518_WOP; BRENDA BR49432_WOP
35. 7-methylxanthine + H2O + O2 = 7-methylurate + H2O2
   enzyme: no enzyme assigned; xanthine oxidase (EC 1.17.3.2) [Homo sapiens XDH; Mus musculus Xdh]
   note: natural substrates
   ids: KEGG R07979; MetaCyc RXN-11521; BRENDA BS376043
36. 3-methylxanthine + O2 + NADPH + H+ = xanthine + NADP+ + H2O + formaldehyde
   enzyme: methylxanthine N3-demethylase (EC 1.14.13.179)
   note: heteroxanthine demethylase; natural substrates
   ids: KEGG R07968; MetaCyc RXN-13109; BRENDA BR50581
37. 3-methylxanthine + O2 + NADH + H+ = xanthine + NAD+ + H2O + formaldehyde
   enzyme: 7-methylxanthine demethylase (EC 1.14.13.128); methylxanthine N3-demethylase (EC 1.14.13.179)
   note: natural substrates
   ids: KEGG R07967; MetaCyc RXN-13109_WOP; BRENDA BR50581_WOP
38. 1-methylxanthine + O2 + NADH + H+ = xanthine + NAD+ + H2O + formaldehyde
   enzyme: methylxanthine N1-demethylase (EC 1.14.13.178)
   note: natural substrates
   ids: KEGG R07969; MetaCyc RXN-13111_WOP; BRENDA BS422267
39. 1-methylxanthine + H2O + O2 = 1-methylurate + H2O2
   enzyme: xanthine oxidase (EC 1.17.3.2) [Homo sapiens XDH; Mus musculus Xdh]
   note: natural substrates
   ids: KEGG R07942; BRENDA BS359332
40. 3,6,8-Trimethylallantoin + 2 H2O <=> N,N'-Dimethylurea + N-Methylurea + Glyoxylate
   enzyme: no enzyme assigned
   note: unclear reaction; natural substrates
   ids: KEGG R07982
41. 5-Acetylamino-6-formylamino-3-methyluracil <=> 5-Acetylamino-6-amino-3-methyluracil
   enzyme: no enzyme assigned
   note: non enzymatic decomposition; natural substrates
   ids: KEGG R07941
Gene names in square brackets are Swiss-Prot proteins with that EC number.